Ammonium Chloride
Mesocricetus auratus, Comparative Toxicogenomics Database, MeSH D000643

Effects on cell and tissue processes:
- Ammonium Chloride results in decreased viral entry into host cell, in Kidney, Cell Line (PMID 33676899)
